Organism: Pseudomonas aeruginosa PAO1
Location: Periplasmic
General function: pilus organization, chaperone-mediated protein folding, cell wall organization

Gene Ontology:
Component: outer membrane-bounded periplasmic space
Process: pilus organization; chaperone-mediated protein folding; cell wall organization

Protein: chaperone CupC2 probable pili assembly chaperone (cupC2, PA0993)